Organisms with evidence: Clarkia breweri
Source: PlantCyc 17.0

Reactions in order:
1. prenyl pyrophosphate + 3-methylbut-3-en-1-yl pyrophosphate => geranyl pyrophosphate + pyrophosphate (EC 2.5.1.1)
   enzyme: dimethylallyltranstransferase [Arabidopsis thaliana], encoded by FPS1 (AT5G47770); evidence: PMID 8631820, 7858223. Note: The Arabidopsis thaliana gene FPS1 was shown to complement the mutant phenotype of the Saccharomyces cerevisiae mutant strain CC25 which bears a leaky mutation (erg20) preventing the condensation of GPP with IPP to form FPP, resulting in a lethal phenotype. The complementation experiment therefore demonstrates the ability of FPS to catalyze the conversion of GPP into FPP. Moreover, the Arabidopsis gene was also able to complement another S. cerevisiae mutant strain (DD163) where the FPP synthase gene was fully disrupted, showing that the FPS1 catalyzes both IPP condensation steps.
   enzyme: geranylpyrophosphate synthase [Arabidopsis thaliana], encoded by GPPS (AT2G34630); evidence: PMID 11069698. Note: The Arabidopsis thaliana protein encoded by the GPPS gene was expressed in E. coli. Extracts of the bacteria recombinantly expressing the heterologous protein were shown to catalyze the condensation of DMAPP and IPP into GPP. The protein fused to the reporter GFP was shown to localize in the chloroplasts of Arabidopsis leaves. The enzyme was not able to accept any other allylic diphosphate substrates (GPP, FPP, GGPP) for prenyl condensation.
   enzyme: geranyl pyrophosphate synthase [Capsicum annuum], encoded by GGPS1-C; located in plastid; evidence: PMID 1303794, 7888631. Note: The enzyme was isolated by affinity chromatography and purified to homogeneity from Capsicum chromoplasts. It is a homodimeric enzyme. In chromoplasts, this protein behaves as an integral component of the phytoene synthase complex involved in superpathway of carotenoid biosynthesis in plants. The enzyme is devoid of isopentenyl pyrophosphate isomerase activity.
   enzyme: Z,Z-farnesyl pyrophosphate synthase [Solanum habrochaites], encoded by zFPS; evidence: PMID 19155349. Note: A cDNA clone was isolated from the glandular trichomes of Wild tomato Solanum habrochaites. The cDNA encodes a protein that can catalyze the conversion of 3-methylbut-3-en-1-yl pyrophosphate and prenyl pyrophosphate into (2Z,6Z)-farnesyl pyrophosphate. This gene bears homology to kaurene synthases and co-segrgates with SBS (santalene and bergamotene synthase). It is specifically expressed in the trichomes.
   enzyme: geranyl diphosphate synthase [Clarkia breweri], encoded by G-15940; evidence: PMID 11848932, 15031409. Note: GPP synthase (GPPS) catalyzes the synthesis of the C10 monoterpene geranyl diphosphate (GPP) from the C5 compounds isopentenyl diphosphate and dimethylallyl diphosphate. Clarkia breweri has a floral scent rich in monoterpenes and possesses a heterodimeric GPPS similar to the one reported from Mentha x piperita (peppermint). A cDNA encoding the small subunit of the enzyme was isolated from Clarkia breweri and shown to have 45% amino acid sequence identity to the Mentha x piperita GPPS small subunit. The Clarkia breweri small subunit was coexpressed with the large subunit from Mentha x piperita and had geranyl diphosphate synthase activity.
   enzyme: geranyl pyrophosphate synthase [Hevea brasiliensis], encoded by hbgg; evidence: PMID 12531482. Note: A cDNA of Hevea brasiliensis (hggp) was shown to encode for a protein with geranylgeranyl diphosphate synthase activity (GGPP synthase). The protein, expressed in E.coli and purified, has a broad pH profile with a wide optimum range around 8-9. The enzyme is inactive when assayed in metal-free buffer, and the activity is recovered upon addition of Mg2+ or Mn2+ to the reaction mixture (optima: 5 mM and 0.1 mM, respectively). The enzyme is predicted to be targeted to the chloroplast although this assertion has not been experimentally verified.
   enzyme: geranyl pyrophosphate synthase [Mentha x piperita], gene not recorded; inhibited by alendronate, pamidronate, zoledronate (competitive), herbicide 14A, minodronate (competitive), risedronate; evidence: PMID 11733504, 10557273, 14725857. Note: A protein complex with geranylpyrophosphate synthase (GPPS) activity isolated from peppermint (Mentha x piperita) is composed of two subunits: a large subunit resembling geranylgeranyl pyrophosphate synthases, and a small subunit that does not resemble any known prenyltransferases. Neither subunit is active in prenyltransfer catalysis when expressed alone ). The complex was inactive with GPP or farnesyl pyrophosphate (FPP) as cosubstrates and was therefore devoid of FPP and GGPP synthase activity. Although the complex was initially characterized as a heterodimer, a recent study has shown that most (~ 70%) of the catalytic activity coelutes with a heterotetramer (dimer of the heterodimeric form) whilst the heterodimer accounts for the remaining activity (~ 30%). A number of hybrid complexes were generated using the small subunit of GPPS with geranylgeranyldiphosphate synthases from Taxus Canadensis and Abies grandis (which normally forms homodimers). In both cases, the presence of the GPPS small subunit conferred the ability to the hybrid complexes to catalyze mostly the production of GPP from DMAPP and IPP, suggesting that the small subunit serves to bind to and constrict the GGPPS active site cavity, thereby restricting the ability to conduct elongation beyond the C10 stage.
   enzyme: dimethylallyltranstransferase [Artemisia annua], encoded by FPS1. Note: Catalyzes the sequential condensation of isopentenyl pyrophosphate with dimethylallyl pyrophosphate to form geranylpyrophosphate which leads to the final product farnesyl pyrophosphate.
   enzyme: dimethylallyltranstransferase [Arabidopsis thaliana], encoded by FPS2 (AT4G17190); evidence: PMID 8631820
2. geranyl pyrophosphate + H2O => (3S)-linalool + pyrophosphate (EC 4.2.3.25)
   enzyme: S-linalool synthase [Setaria italica], encoded by Seita.1G108500, Seita.1G108600
   enzyme: S-linalool synthase [Arabidopsis thaliana], encoded by AT1G61680
   enzyme: linalool synthase [Clarkia breweri], encoded by Lis; evidence: PMID 8768373. Note: A cDNA was cloned from the flowers of Clarkia breweri. The molecular weight of the protein was determined at 99.7 kDa. The protein is expressed only in the transmitting tract of the stigma and style and the epidermal cells of the petals. The protein was shown to catalyze the conversion of geranyl pyrophosphate to (3S)-linalool.
   enzyme: (+)-linalool synthase [Selaginella moellendorffii], encoded by MTPSL22; evidence: PMID 22908266. Note: MTPSL22 is a member of a large family of terpene synthases in the basal non-vascular lycophyte Selaginella moellendorffii. Interestingly, this lycophyte has terpene synthases that resemble many of their plant counterparts, however it also has a number of proteins, including MTPSL22, with greater similarity to microbial terpene synthases. The activities of these microbial-type terpene synthase-like genes were analyzed using recombinant protein. MTPSL22 appears to produce (3S)-linalool and (3S,6E)-nerolidol as its major products. Both of these compounds have been identified in the set of volatiles emitted from Selaginella moellendorffii treated with the fungal elicitor alamethicin suggesting that they may play a role in plant defense.
   enzyme: (3S)-linalool synthase [Picea abies], encoded by TPS-Lin; evidence: PMID 15310829. Note: A cDNA clone was isolated from the shoots of Norway spruce (Picea abies L. Karst) seedlings. The cDNA cloned and expressed into E. coli where it was tested for its terpene synthase activity in the presence of geranyl pyrophosphate, (2E,6E)-farnesyl pyrophosphate and geranylgeranyl pyrophosphate. In the presence of geranyl pyrophosphate, the enzyme predominantly catalyzed the formation (-)-linalool (96.6%), a small amount of (+)-linalool (1.6%) and trace amounts of (E)-β-ocimene (1.0%), β-myrcene (0.2%), (+)-3-carene (0.2%), and terpinolene (0.1%).

Genes (13): FPS1, GPPS, GGPS1-C, zFPS, G-15940, hbgg, FPS2, Seita.1G108500, AT1G61680, Lis, MTPSL22, TPS-Lin, Seita.1G108600

This is the pathway (3S)-linalool biosynthesis

Identifier: PWY-7141
Pathway class: Aroma Compound Biosynthesis; Linalool Biosynthesis
Part of: superpathway of linalool biosynthesis
Linked pathways: prenyl pyrophosphate -> mevalonate pathway I (eukaryotes and bacteria)
Expected taxonomic range: Eukaryota
References: PMID 15031409, 17440821, 15668008, 21488169, 11848932, 7864636, 20675444

Summary:
General Background Linalool (3,7-dimethyl-1,6-octadien-3-ol), also spelt linaloöl) is an acyclic monoterpene alcohol with a pleasant fragrance associated with a diverse array of plants [PMID 7522061]. It is found in lavender, bergamot, jasmine, basil, rosemary, sage, star-anise, cinnamon, clove, nutmeg, coriander, cardamom, ginger, black pepper and mandarin, and is one of the three terpene compounds principally responsible for Muscat aroma. Linalool is a primary compound in floral scent research. Both enantiomeric forms, (3R)-linalool and (3S)-linalool, occur in nature. Linalool is involved as an attractant in plant interactions with pollinators, herbivores and parasitoids. It has also been shown to be induced by artificial wounding and by jasmonic acid [PMID 17440821]. The de novo synthesis of linalool has been demonstrated in floral tissues [PMID 17440821], barks and roots. Junipers, dicots and monocots emit linalool along with other monoterpenoids. Even though fungi typically do not produce monoterpenes, the de novo synthesis of linalool was demonstrate in some fungi, including the wine yeast strain, Saccharomyces cerevisiae M522, in the absence of grape derived precursors [PMID 15668008]. Recently, it has been demonstrated that linalool is a potent precursor for an advanced biofuel. It can be chemically converted to 1-methyl-cyclopent-2-enol and isobutylene. Dehydration of the alcohol gives rise to methylcyclopentadiene dimers which can be converted into a high density fuel [PMID 21488169]. About this Pathway This pathway naturally occurs in the plant Clarkia breweri, which produces a variety of terpenoids, with (3S)-linalool being a predominant one. GPP synthase (GPPS) catalyzes the synthesis of the C10 monoterpene geranyl diphosphate (GPP) from the C5 compounds isopentenyl diphosphate and dimethylallyl diphosphate [PMID 11848932]. A cDNA encoding the small subunit of the enzyme was isolated from Clarkia breweri and shown to have 45% amino acid sequence identity to the Mentha x piperita GPPS small subunit (GPPS.SSU) [PMID 15031409]. When the Clarkia breweri small subunit was coexpressed with the large subunit of GPPS from Mentha x piperita, it demonstrated geranyl diphosphate synthase activity in vitro [PMID 15031409]. The gene encoding the large subunit of the enzyme has not yet been isolated from Clarkia breweri. (3S)-linalool is produced in a single step from geranylpyrophosphate (GPP) by the monomeric enzyme EC 4.2.3.25, S-linalool synthase (LIS) [PMID 7864636]. LIS activity is detected only in floral tissues of the plant. The pathway was engineered in Saccharomyces cerevisiae to promote the production of (3S)-linalool for commercial purposes. The HMG genes were mutated in Saccharomyces cerevisiae to increase flux through the mevalonate pathway, giving rise to a higher yield of the precursor geranyl diphosphate. The Clarkia breweri Lis gene was simultaneously introduced to produce (S)-linalool synthase which led to enhanced synthesis of (3S)-linalool in yeast [PMID 20675444].
